Curated chemical-gene interactions, Comparative Toxicogenomics Database (part 2 of 2)
Organism: Homo sapiens

- SLCO2B1 protein results in increased uptake of the compound (PMID 23121773, 25106415)
- Sulfobromophthalein inhibits the reaction [SLCO2B1 protein results in increased uptake of the compound] (PMID 25106415)
- 2-tert-butylhydroquinone inhibits the reaction [the compound affects the expression of SOD2 protein] (PMID 31423616)
- [the compound co-treated with Enalapril] results in decreased expression of TLR4 mRNA (PMID 20524934)
- [the compound co-treated with Enalapril] results in decreased expression of TLR4 protein (PMID 20524934)
- [the compound co-treated with Telmisartan] results in decreased expression of TLR4 mRNA (PMID 20524934)
- [the compound co-treated with Telmisartan] results in decreased expression of TLR4 protein (PMID 20524934)
- the compound inhibits the reaction [Air Pollutants results in increased expression of TNF mRNA] (PMID 19482827)
- the compound inhibits the reaction [Air Pollutants results in increased expression of TNF protein] (PMID 19482827)
- the compound inhibits the reaction [Particulate Matter results in increased expression of TNF mRNA] (PMID 19482827)
- the compound inhibits the reaction [Particulate Matter results in increased expression of TNF protein] (PMID 19482827)
- the compound promotes the reaction [Lipopolysaccharides results in increased secretion of TNF protein] (PMID 16387846)
- TNFSF10 protein results in increased susceptibility to the compound (PMID 21910007)
- [the compound co-treated with Enalapril] results in decreased expression of TRAF6 mRNA (PMID 20524934)
- [the compound co-treated with Telmisartan] results in decreased expression of TRAF6 mRNA (PMID 20524934)

Effects on cell and tissue processes:
- the compound results in decreased androgen biosynthetic process, in Adrenal Cortex, Cell Line, Tumor (PMID 29574565)
- the compound results in increased antioxidant activity, in Endothelial Cells (PMID 33073877)
- the compound results in increased apoptotic DNA fragmentation, in Urinary Bladder, Cell Line, Tumor (PMID 16360444)
- the compound results in increased apoptotic DNA fragmentation, in Bone and Bones, Cell Line, Tumor (PMID 16470222)
- [the compound co-treated with Celecoxib] results in increased apoptotic process, in HCT116 Cells (PMID 18172863)
- [the compound co-treated with Celecoxib] results in increased apoptotic process, in HT29 Cells (PMID 18172863)
- the compound inhibits the reaction [Homocysteine results in increased apoptotic process], in Umbilical Veins, Endothelial Cells (PMID 19767766)
- the compound inhibits the reaction [Homocysteine results in increased apoptotic process], in Blood, Endothelial Cells (PMID 20018284)
- the compound results in decreased apoptotic process, in HCT116 Cells (PMID 20876807)
- the compound results in increased apoptotic process, in HCT116 Cells (PMID 20186482)
- the compound results in increased apoptotic process (PMID 20186482, 20876807)
- the compound results in increased apoptotic process, in Hepatocytes, Cell Line, Tumor (PMID 20876807)
- the compound results in increased apoptotic process, in Urinary Bladder, Cell Line, Tumor (PMID 16360444)
- the compound results in increased apoptotic process, in Bone and Bones, Cell Line, Tumor (PMID 16470222)
- the compound results in increased apoptotic process, in Jurkat Cells (PMID 15705602)
- the compound results in increased apoptotic process, in B-Lymphocytes, Cell Line, Tumor (PMID 15705602)
- the compound results in increased apoptotic process, in Plasma Cells, Cell Line, Tumor (PMID 15705602)
- the compound results in increased apoptotic process, in Ovary, Cell Line, Tumor (PMID 18766339)
- bafilomycin A1 promotes the reaction [the compound results in decreased apoptotic process], in Hepatocytes, Cell Line, Tumor (PMID 20876807)
- bafilomycin A1 promotes the reaction [the compound results in decreased apoptotic process], in HCT116 Cells (PMID 20876807)
- farnesyl pyrophosphate inhibits the reaction [the compound results in increased apoptotic process], in HCT116 Cells (PMID 20186482)
- geranylgeranyl pyrophosphate inhibits the reaction [the compound results in increased apoptotic process], in HCT116 Cells (PMID 20186482)
- Mevalonic Acid inhibits the reaction [the compound results in increased apoptotic process], in HCT116 Cells (PMID 20186482)
- Mevalonic Acid inhibits the reaction [the compound results in increased apoptotic process], in Bone and Bones, Cell Line, Tumor (PMID 16470222)
- the compound results in decreased ATP biosynthetic process, in Hep G2 Cells (PMID 29630879)
- the compound results in increased autophagy, in Prostate, Cell Line, Tumor (PMID 20135644)
- the compound results in increased autophagy (PMID 20876807)
- geranylgeraniol inhibits the reaction [the compound results in increased autophagy], in Prostate, Cell Line, Tumor (PMID 20135644)
- Aspirin promotes the reaction [the compound results in decreased cell chemotaxis], in Prostate, Cell Line, Tumor (PMID 35926565)
- the compound promotes the reaction [Aspirin results in decreased cell chemotaxis], in Prostate, Cell Line, Tumor (PMID 35926565)
- the compound results in decreased cell chemotaxis, in Prostate, Cell Line, Tumor (PMID 35926565)
- DSCC1 protein affects the reaction [Aspirin promotes the reaction [the compound results in decreased cell chemotaxis]], in Prostate, Cell Line, Tumor (PMID 35926565)
- DSCC1 protein affects the reaction [the compound promotes the reaction [Aspirin results in decreased cell chemotaxis]], in Prostate, Cell Line, Tumor (PMID 35926565)
- DSCC1 protein affects the reaction [the compound results in decreased cell chemotaxis], in Prostate, Cell Line, Tumor (PMID 35926565)
- the compound promotes the reaction [Celecoxib results in decreased cell cycle], in HCT116 Cells (PMID 18172863)
- the compound promotes the reaction [Celecoxib results in decreased cell cycle], in HT29 Cells (PMID 18172863)
- the compound results in decreased cell cycle, in HCT116 Cells (PMID 18172863)
- the compound results in decreased cell cycle, in Mammary Glands, Human, Cell Line, Tumor (PMID 18608208)
- Celecoxib promotes the reaction [the compound results in decreased cell cycle], in HT29 Cells (PMID 18172863)
- Celecoxib promotes the reaction [the compound results in decreased cell cycle], in HCT116 Cells (PMID 18172863)
- pyrazolanthrone inhibits the reaction [the compound promotes the reaction [Celecoxib results in decreased cell cycle]], in HT29 Cells (PMID 18172863)
- pyrazolanthrone inhibits the reaction [the compound promotes the reaction [Celecoxib results in decreased cell cycle]], in HCT116 Cells (PMID 18172863)
- pyrazolanthrone inhibits the reaction [Celecoxib promotes the reaction [the compound results in decreased cell cycle]], in HT29 Cells (PMID 18172863)
- pyrazolanthrone inhibits the reaction [Celecoxib promotes the reaction [the compound results in decreased cell cycle]], in HCT116 Cells (PMID 18172863)
- the compound promotes the reaction [Chloroquine results in increased cell death], in Urinary Bladder, Cell Line, Tumor (PMID 26853465)
- the compound results in increased cell death, in Thorax, Cell Line, Tumor (PMID 24518598)
- the compound results in increased cell death, in Lung, Cell Line, Tumor (PMID 24518598)
- the compound results in increased cell death, in Larynx, Cell Line, Tumor (PMID 24518598)
- the compound results in increased cell death, in Hep G2 Cells (PMID 29630879)
- the compound inhibits the reaction [EGFR protein mutant form results in increased cell population proliferation], in Neuroglia, Cell Line, Tumor (PMID 19625624)
- the compound inhibits the reaction [VEGFA results in increased cell population proliferation], in Human Umbilical Vein Endothelial Cells (PMID 16410222)
- the compound results in decreased cell population proliferation (PMID 20186482, 20876807)
- the compound results in decreased cell population proliferation, in Hepatocytes, Cell Line, Tumor (PMID 20876807)
- the compound results in decreased cell population proliferation, in HCT116 Cells (PMID 20876807)
- the compound results in decreased cell population proliferation, in Urinary Bladder, Cell Line, Tumor (PMID 16360444)
- the compound results in decreased cell population proliferation, in Mammary Glands, Human, Cell Line, Tumor (PMID 18608208)
- the compound results in decreased cell population proliferation, in Endothelial Cells (PMID 15160275)
- the compound results in decreased cell population proliferation, in Bone and Bones, Cell Line, Tumor (PMID 16470222)
- the compound results in decreased cell population proliferation, in Jurkat Cells (PMID 15705602)
- the compound results in decreased cell population proliferation, in B-Lymphocytes, Cell Line, Tumor (PMID 15705602)
- the compound results in decreased cell population proliferation, in Plasma Cells, Cell Line, Tumor (PMID 15705602)
- bafilomycin A1 promotes the reaction [the compound results in decreased cell population proliferation] (PMID 20876807)
- the compound results in decreased cellular metabolic process, in Hep G2 Cells (PMID 33600922)
- [DSCC1 protein affects the susceptibility to the compound] which affects cellular metabolic process, in Prostate, Cell Line, Tumor (PMID 35926565)
- triptolide promotes the reaction [the compound results in decreased cellular metabolic process], in Hep G2 Cells (PMID 33600922)
- [the compound co-treated with Chloroquine] results in decreased cholesterol biosynthetic process, in Urinary Bladder, Cell Line, Tumor (PMID 26853465)
- [the compound results in increased positive regulation of cell adhesion mediated by integrin] which results in increased collagen binding involved in cell-matrix adhesion, in Muscle, Smooth, Vascular, Cells, Cultured (PMID 12500026)
- geranylgeraniol inhibits the reaction [[the compound results in increased positive regulation of cell adhesion mediated by integrin] which results in increased collagen binding involved in cell-matrix adhesion], in Muscle, Smooth, Vascular, Cells, Cultured (PMID 12500026)
- Mevalonic Acid inhibits the reaction [[the compound results in increased positive regulation of cell adhesion mediated by integrin] which results in increased collagen binding involved in cell-matrix adhesion], in Muscle, Smooth, Vascular, Cells, Cultured (PMID 12500026)
- the compound results in decreased glucose catabolic process, in Hep G2 Cells (PMID 26616219)
- Ketoconazole inhibits the reaction [the compound results in decreased glucose catabolic process], in Hep G2 Cells (PMID 26616219)
- NR1I2 protein promotes the reaction [the compound results in decreased glucose catabolic process], in Hep G2 Cells (PMID 26616219)
- Resveratrol inhibits the reaction [the compound results in decreased glucose catabolic process], in Hep G2 Cells (PMID 26616219)
- the compound results in decreased glutathione biosynthetic process, in Hep G2 Cells (PMID 29630879)
- the compound results in decreased hexokinase activity, in Erythrocytes (PMID 28266800)
- the compound results in decreased lipid catabolic process, in Hep G2 Cells (PMID 29630879)
- [the compound results in increased membrane lipid catabolic process] which results in increased abundance of 4-hydroxy-2-nonenal, in Hep G2 Cells (PMID 38484826)
- [the compound results in increased expression of NNMT protein] which results in increased negative regulation of histone H3-K9 methylation, in Endothelial Cells (PMID 33073877)
- the compound results in increased negative regulation of histone H3-K9 methylation, in Endothelial Cells (PMID 33073877)
- 2-tert-butylhydroquinone inhibits the reaction [the compound results in increased negative regulation of mitochondrial membrane potential], in Hep G2 Cells (PMID 31423616)
- the compound results in increased negative regulation of mitochondrial membrane potential, in Hep G2 Cells (PMID 31423616)
- [Niclosamide co-treated with the compound] results in increased negative regulation of response to wounding, in Colon, Cell Line, Tumor (PMID 36008464)
- the compound results in increased negative regulation of smooth muscle cell chemotaxis, in Muscle, Smooth, Vascular, Cells, Cultured (PMID 12500026)
- Mevalonic Acid inhibits the reaction [the compound results in increased negative regulation of smooth muscle cell chemotaxis], in Muscle, Smooth, Vascular, Cells, Cultured (PMID 12500026)
- the compound results in increased nitric oxide biosynthetic process, in Human Umbilical Vein Endothelial Cells (PMID 25517390)
- 2-tert-butylhydroquinone inhibits the reaction [the compound results in increased positive regulation of apoptotic process], in Hep G2 Cells (PMID 31423616)
- the compound results in increased positive regulation of apoptotic process, in Hep G2 Cells (PMID 31423616)
- the compound results in increased positive regulation of cell adhesion mediated by integrin, in Muscle, Smooth, Vascular, Cells, Cultured (PMID 12500026)
- geranylgeraniol inhibits the reaction [the compound results in increased positive regulation of cell adhesion mediated by integrin], in Muscle, Smooth, Vascular, Cells, Cultured (PMID 12500026)
- Mevalonic Acid inhibits the reaction [the compound results in increased positive regulation of cell adhesion mediated by integrin], in Muscle, Smooth, Vascular, Cells, Cultured (PMID 12500026)
- AKR7A2 protein inhibits the reaction [the compound results in increased positive regulation of cell death], in Hep G2 Cells (PMID 38484826)
- the compound results in increased positive regulation of cell death, in Liver, Cell Line, Tumor (PMID 25578243)
- the compound results in increased positive regulation of cell death, in Myoblasts, Skeletal, Cell Line, Tumor (PMID 25578243)
- the compound results in increased positive regulation of cell death, in Hep G2 Cells (PMID 38484826)
- the compound results in decreased positive regulation of glucose import, in Hep G2 Cells (PMID 26616219)
- Ketoconazole inhibits the reaction [the compound results in decreased positive regulation of glucose import], in Hep G2 Cells (PMID 26616219)
- NR1I2 protein promotes the reaction [the compound results in decreased positive regulation of glucose import], in Hep G2 Cells (PMID 26616219)
- Resveratrol inhibits the reaction [the compound results in decreased positive regulation of glucose import], in Hep G2 Cells (PMID 26616219)
- the compound results in increased positive regulation of inflammatory response, in Endothelial Cells (PMID 33073877)
- the compound results in increased positive regulation of nitric oxide biosynthetic process, in Endothelial Cells (PMID 33073877)
- the compound results in increased positive regulation of reactive oxygen species biosynthetic process, in Endothelial Cells (PMID 33073877)
- 2-tert-butylhydroquinone inhibits the reaction [the compound results in increased positive regulation of release of cytochrome c from mitochondria], in Hep G2 Cells (PMID 31423616)
- the compound results in increased positive regulation of release of cytochrome c from mitochondria, in Hep G2 Cells (PMID 31423616)
- the compound results in increased positive regulation of smooth muscle cell-matrix adhesion, in Muscle, Smooth, Vascular, Cells, Cultured (PMID 12500026)
- geranylgeraniol inhibits the reaction [the compound results in increased positive regulation of smooth muscle cell-matrix adhesion], in Muscle, Smooth, Vascular, Cells, Cultured (PMID 12500026)
- Mevalonic Acid inhibits the reaction [the compound results in increased positive regulation of smooth muscle cell-matrix adhesion], in Muscle, Smooth, Vascular, Cells, Cultured (PMID 12500026)
- the compound results in decreased progesterone biosynthetic process, in Adrenal Cortex, Cell Line, Tumor (PMID 29574565)
- 2-tert-butylhydroquinone inhibits the reaction [[the compound affects reactive oxygen species metabolic process] which results in increased abundance of Reactive Oxygen Species], in Hep G2 Cells (PMID 31423616)
- Acetylcysteine inhibits the reaction [[the compound affects reactive oxygen species metabolic process] which results in increased abundance of Reactive Oxygen Species], in Hep G2 Cells (PMID 38484826)
- [the compound affects reactive oxygen species metabolic process] which results in increased abundance of Reactive Oxygen Species, in Hep G2 Cells (PMID 31423616, 38484826)
- the compound affects regulation of blood pressure, in Cardiovascular System (PMID 12172771)
- [the compound co-treated with torcetrapib] affects regulation of blood pressure, in Cardiovascular System (PMID 19029469)
- the compound promotes the reaction [Amlodipine results in decreased regulation of blood pressure], in Cardiovascular System (PMID 18389332)
- Acetylcysteine inhibits the reaction [the compound results in increased response to oxidative stress], in Mammary Glands, Human, Cell Line, Tumor (PMID 18608208)
- the compound inhibits the reaction [Glucose results in increased response to oxidative stress], in Aorta, Endothelial Cells (PMID 17279352)
- the compound inhibits the reaction [Homocysteine results in increased response to oxidative stress], in Umbilical Veins, Endothelial Cells (PMID 19767766)
- the compound inhibits the reaction [Homocysteine results in increased response to oxidative stress], in Blood, Endothelial Cells (PMID 20018284)
- the compound results in decreased response to oxidative stress (PMID 16025360)
- the compound results in decreased response to oxidative stress, in Macrophages (PMID 14592851)
- the compound results in decreased response to oxidative stress, in Cardiovascular System (PMID 20394043, 20832062)
- the compound results in increased response to oxidative stress, in Mammary Glands, Human, Cell Line, Tumor (PMID 18608208)
- geranylgeranyl pyrophosphate inhibits the reaction [the compound inhibits the reaction [Glucose results in increased response to oxidative stress]], in Aorta, Endothelial Cells (PMID 17279352)
- the compound results in decreased steroid biosynthetic process, in Adrenal Cortex, Cell Line, Tumor (PMID 29574565)
- [the compound results in decreased steroid biosynthetic process] which results in decreased abundance of 17-alpha-Hydroxypregnenolone, in Adrenal Cortex, Cell Line, Tumor (PMID 29574565)
- [the compound results in decreased steroid biosynthetic process] which results in decreased abundance of 17-alpha-Hydroxyprogesterone, in Adrenal Cortex, Cell Line, Tumor (PMID 29574565)
- [the compound results in decreased steroid biosynthetic process] which results in decreased abundance of Androstenedione, in Adrenal Cortex, Cell Line, Tumor (PMID 29574565)
- [the compound results in decreased steroid biosynthetic process] which results in decreased abundance of Cortisone, in Adrenal Cortex, Cell Line, Tumor (PMID 29574565)
- [the compound results in decreased steroid biosynthetic process] which results in decreased abundance of Cortodoxone, in Adrenal Cortex, Cell Line, Tumor (PMID 29574565)
- [the compound results in decreased steroid biosynthetic process] which results in decreased abundance of Dehydroepiandrosterone, in Adrenal Cortex, Cell Line, Tumor (PMID 29574565)
- [the compound results in decreased steroid biosynthetic process] which results in decreased abundance of Desoxycorticosterone, in Adrenal Cortex, Cell Line, Tumor (PMID 29574565)
- [the compound results in decreased steroid biosynthetic process] which results in decreased abundance of Hydrocortisone, in Adrenal Cortex, Cell Line, Tumor (PMID 29574565)
- [the compound results in decreased steroid biosynthetic process] which results in decreased abundance of Pregnenolone, in Adrenal Cortex, Cell Line, Tumor (PMID 29574565)
- [the compound results in decreased steroid biosynthetic process] which results in decreased abundance of Progesterone, in Adrenal Cortex, Cell Line, Tumor (PMID 29574565)
- [the compound results in decreased steroid biosynthetic process] which results in decreased abundance of Testosterone, in Adrenal Cortex, Cell Line, Tumor (PMID 29574565)
- the compound results in decreased testosterone biosynthetic process, in Adrenal Cortex, Cell Line, Tumor (PMID 29574565)
- [Acetic Acid results in decreased transepithelial transport] which results in decreased transport of the compound, in Caco-2 Cells (PMID 10751037)
- the compound results in decreased transepithelial transport, in Caco-2 Cells (PMID 10751037)
- [the compound results in decreased transepithelial transport] which results in decreased transport of Vinblastine, in Caco-2 Cells (PMID 10751037)
- [Benzoic Acid results in decreased transepithelial transport] which results in decreased transport of the compound, in Caco-2 Cells (PMID 10751037)
- [Cyclosporine results in decreased transepithelial transport] which results in decreased transport of the compound, in Caco-2 Cells (PMID 10751037)
- [Niacin results in decreased transepithelial transport] which results in decreased transport of the compound, in Caco-2 Cells (PMID 10751037)
- [Protons results in decreased transepithelial transport] which results in decreased transport of the compound, in Caco-2 Cells (PMID 10751037)
- [Verapamil results in decreased transepithelial transport] which results in decreased transport of the compound, in Caco-2 Cells (PMID 10751037)
- the compound results in increased vasodilation, in Endothelium (PMID 15178637)
- the compound results in increased vasodilation, in Brachial Artery, Endothelium, Vascular (PMID 17673219, 17693444)
- Aspirin promotes the reaction [the compound results in decreased wound healing, spreading of cells], in Prostate, Cell Line, Tumor (PMID 35926565)
- the compound promotes the reaction [Aspirin results in decreased wound healing, spreading of cells], in Prostate, Cell Line, Tumor (PMID 35926565)
- the compound results in decreased wound healing, spreading of cells, in Prostate, Cell Line, Tumor (PMID 35926565)
- DSCC1 protein affects the reaction [Aspirin promotes the reaction [the compound results in decreased wound healing, spreading of cells]], in Prostate, Cell Line, Tumor (PMID 35926565)
- DSCC1 protein affects the reaction [the compound promotes the reaction [Aspirin results in decreased wound healing, spreading of cells]], in Prostate, Cell Line, Tumor (PMID 35926565)
- DSCC1 protein affects the reaction [the compound results in decreased wound healing, spreading of cells], in Prostate, Cell Line, Tumor (PMID 35926565)
- [5-(N-(4-((4-ethylbenzyl)thio)phenyl)sulfamoyl)-2-methylbenzoic acid results in decreased xenobiotic transmembrane transport] which results in decreased import of the compound, in Liver (PMID 23631744)
- [5-(N-(4-((4-ethylbenzyl)thio)phenyl)sulfamoyl)-2-methylbenzoic acid results in decreased xenobiotic transmembrane transport] which results in increased abundance of the compound, in Serum (PMID 23631744)
- [Acetic Acid results in decreased xenobiotic transmembrane transport] which results in decreased uptake of the compound, in Caco-2 Cells (PMID 10751037)
- [Benzoic Acid results in decreased xenobiotic transmembrane transport] which results in decreased uptake of the compound, in Caco-2 Cells (PMID 10751037)
- [Carbonyl Cyanide p-Trifluoromethoxyphenylhydrazone results in decreased xenobiotic transmembrane transport] which results in decreased uptake of the compound, in Caco-2 Cells (PMID 10751037)
- [Niacin results in decreased xenobiotic transmembrane transport] which results in decreased uptake of the compound, in Caco-2 Cells (PMID 10751037)

Compound: Atorvastatin (MeSH D000069059)
